A biochemical reaction

Equation:
Thiosulfate + Cyanide ion <=> Sulfite + Thiocyanate

Compounds:
- Sulfite (C00094, H2SO3)
- Cyanide ion (C00177, CN)
- Thiosulfate (C00320, HS2O3)
- Thiocyanate (C01755, CHNS)

Substrate-product pairs:
- Sulfite / Thiosulfate (RC02813)

Pathways:
- Sulfur metabolism (map00920)
- Metabolic pathways (map01100)
- Microbial metabolism in diverse environments (map01120)

Name of this reaction: thiosulfate:cyanide sulfurtranserase
KEGG reaction R01931

Enzymes:
- thiosulfate sulfurtransferase (EC 2.8.1.1)

Orthologs:
- thiosulfate/3-mercaptopyruvate sulfurtransferase (TST, MPST, K01011): human MPST, TST; budding yeast TUM1; Arabidopsis RDH2, MST1; E. coli sseA
- thiosulfate sulfurtransferase (glpE, K02439): E. coli glpE
- thiosulfate sulfurtransferase (pspE, K03972): E. coli pspE

Cross-references:
- RHEA: 16884
